L-arginine biosynthesis in Oryza sativa subsp. japonica (Rice)

Class: Amino-acid biosynthesis

Sub-pathway: L-ornithine and N-acetyl-L-glutamate from L-glutamate and N(2)-acetyl-L-ornithine (cyclic)
Step 1 of 1: Arginine biosynthesis bifunctional protein ArgJ, chloroplastic, gene Os03g0279400, UniProt Q10N79, EC 2.3.1.35, 2.3.1.1
  N(2)-acetyl-L-ornithine + L-glutamate = N-acetyl-L-glutamate + L-ornithine [RHEA:15349]
  L-glutamate + acetyl-CoA = N-acetyl-L-glutamate + CoA + H(+) [RHEA:24292]
  Location: Plastid, chloroplast
  Evidence for the pathway: by sequence model

Sub-pathway: N(2)-acetyl-L-ornithine from L-glutamate
Step 1 of 4: Arginine biosynthesis bifunctional protein ArgJ, chloroplastic, gene Os03g0279400, UniProt Q10N79, EC 2.3.1.35, 2.3.1.1
  N(2)-acetyl-L-ornithine + L-glutamate = N-acetyl-L-glutamate + L-ornithine [RHEA:15349]
  L-glutamate + acetyl-CoA = N-acetyl-L-glutamate + CoA + H(+) [RHEA:24292]
  Location: Plastid, chloroplast
  Function: Catalyzes two activities which are involved in the cyclic version of arginine biosynthesis: the synthesis of acetylglutamate from glutamate and acetyl-CoA, and of ornithine by transacetylation between acetylornithine and glutamate.
  Evidence for the pathway: by sequence model
Step 3 of 4: Probable N-acetyl-gamma-glutamyl-phosphate reductase, chloroplastic, gene Os03g0617900, UniProt Q6AV34, EC 1.2.1.38
  N-acetyl-L-glutamate 5-semialdehyde + phosphate + NADP(+) = N-acetyl-L-glutamyl 5-phosphate + NADPH + H(+) [RHEA:21588]
  Location: Plastid, chloroplast

Sub-pathway: carbamoyl phosphate from bicarbonate
Step 1 of 1: Carbamoyl phosphate synthase small chain, chloroplastic, gene CARA (Os02g0708100), UniProt Q6YV23, EC 6.3.5.5
  hydrogencarbonate + L-glutamine + 2 ATP + H2O = carbamoyl phosphate + L-glutamate + 2 ADP + phosphate + 2 H(+) [RHEA:18633]
  L-glutamine + H2O = L-glutamate + NH4(+) [RHEA:15889]
  Location: Plastid, chloroplast
Step 1 of 1: Carbamoyl phosphate synthase arginine-specific large chain, chloroplastic, gene CARB (Os01g0570700), UniProt B9EXM2, EC 6.3.4.16, 6.3.5.5
  hydrogencarbonate + L-glutamine + 2 ATP + H2O = carbamoyl phosphate + L-glutamate + 2 ADP + phosphate + 2 H(+) [RHEA:18633]
  hydrogencarbonate + NH4(+) + 2 ATP = carbamoyl phosphate + 2 ADP + phosphate + 2 H(+) [RHEA:18029]
  Cofactors: Mg(2+), Mn(2+)
  Location: Plastid, chloroplast
  Function: Large subunit of the arginine-specific carbamoyl phosphate synthase (CPSase). CPSase catalyzes the formation of carbamoyl phosphate from the ammonia moiety of glutamine, hydrogencarbonate, and phosphate donated by ATP, constituting the first step of 2 biosynthetic pathways, one leading to arginine and/or urea and the other to pyrimidine nucleotides. The large subunit (synthetase) binds the substrates ammonia (free or transferred from glutamine from the small subunit), hydrogencarbonate and ATP and carries out an ATP-coupled ligase reaction, activating hydrogencarbonate by forming carboxy phosphate which reacts with ammonia to form carbamoyl phosphate.
  Evidence for the pathway: by similarity
